Organism: Bos taurus
Type: enzyme
EC: 1.14.17.1
General function: Involved in copper ion binding
Specific function: Conversion of dopamine to noradrenaline.

## Reactions
Dopamine + Ascorbic acid + Oxygen => Norepinephrine + Dehydroascorbic acid + Water

## Associated metabolites
Dopamine; Norepinephrine; Copper; Dehydroascorbic acid

## Pathways
(R)-noradrenaline biosynthesis; (R)-noradrenaline from dopamine: step 1/1; Catecholamine biosynthesis

Protein: Dopamine beta-hydroxylase (gene DBH, UniProt P15101, BMDBP00655)